References for The HQNO-bound Alternative Complex III (HAC3) Family (TC 3.D.14)

Xin, J., Z. Min, L. Yu, X. Yuan, A. Liu, W. Wu, X. Zhang, H. He, J. Wu, Y. Xin, R.E. Blankenship, C. Tian, and X. Xu. (2024). Cryo-EM structure of HQNO-bound alternative complex III from the anoxygenic phototrophic bacterium Chloroflexus aurantiacus. Plant Cell 36: 4212-4233.